Pathway figure: Representative protein-protein interaction networks of key pathways and proteins involved in sperm functions
Paper: Acetylproteomic Analysis Reveals Functional Implications of Lysine Acetylation in Human Spermatozoa (sperm) . Heguo Yu, et al. Mol Cell Proteomics. 2015 Apr;14(4):1009-1023. PMC4390248, F5
Candidate Homo sapiens genes, from OCR of the figure and alias matching: VDAC2, LDHA, CLU, PPIB, CALR

Caption: Representative protein-protein interaction networks of key pathways and proteins involved in sperm functions. A, annotation of the acetylated proteins by protein-protein network and pathway enrichment. The two significantly enriched pathways in the ATP synthase network were: (a) respiratory electron transport, ATP synthesis by chemiosmotic coupling, and heat production by uncoupling proteins (REACT_6305 reactome) and (b) formation of ATP by chemiosmotic coupling (REACT_6759 reactome). The two significantly enriched pathways of the VDAC2 network were (a) Huntington disease, H. sapiens (human) path:hsa05016 KEGG and (b) Parkinson disease, H. sapiens (human) path:hsa05012 KEGG. Green color represents pathway a enrichment, and yellow color represents pathway b. Red color indicates enrichments in both pathways a and b. Gray color indicates the interactive proteins that were not enriched in the designated pathways. B, protein-protein interaction networks of the highlighted functional human sperm proteins in . Green color represents proteins identified in the present acetylproteome analysis, whereas gray color indicates proteins that were not identified.
